Target: CLEC18C
Organism: Homo sapiens
Identifier: Q8NCF0
Protein name: C-type lectin domain family 18 member C

Regulation collected from pathway and interaction resources:
FOXP3 (Forkhead box protein P3) regulates transcription of CLEC18C [HTRIdb; PMID 20554955]

Intercellular roles and location: ecm, extracellular, intracellular, secreted, transmembrane